Candidate Homo sapiens genes, from OCR of the figure and alias matching: EGFR, CYBB, RHOA

Caption: Proposed mechanism by which CH augments depolarization-induced pulmonary vasoconstriction. CH augments depolarization-induced activation of an EGFR/NOX2/ROK signaling axis and resultant vasoconstriction by coupling membrane depolarization to EGFR stimulation, and by reducing membrane cholesterol content. Cholesterol inhibits this signaling pathway downstream of EGFR. NOX2 = NADPH oxidase 2; ROK = RHO-associated protein kinase.
Paper: Altered Lipid Domains Facilitate Enhanced Pulmonary Vasoconstriction after Chronic Hypoxia. Charles E. Norton, et al. Am J Respir Cell Mol Biol. 2020 Jun;62(6):709-718. PMC7258824, F10
Pathway figure: Altered Lipid Domains Facilitate Enhanced Pulmonary Vasoconstriction after Chronic Hypoxia
